Pathway: phosphatidylethanolamine biosynthesis
Organism: Escherichia coli O45:K1 (strain S88 / ExPEC)

Class: Phospholipid metabolism

Sub-pathway: phosphatidylethanolamine from CDP-diacylglycerol
Step 2 of 2: Phosphatidylserine decarboxylase proenzyme, gene psd (ECS88_4748), UniProt B7MKW7, EC 4.1.1.65
  a 1,2-diacyl-sn-glycero-3-phospho-L-serine + H(+) = a 1,2-diacyl-sn-glycero-3-phosphoethanolamine + CO2 [RHEA:20828]
  Cofactors: pyruvate
  Location: Cell membrane; Peripheral membrane protein
  Evidence for the pathway: by sequence model
